N5-Hydroxy-L-ornithine + Acetyl-CoA <=> N5-Acetyl-N5-hydroxy-L-ornithine + CoA
KEGG reaction R13749

## Equation
N5-Hydroxy-L-ornithine + Acetyl-CoA <=> N5-Acetyl-N5-hydroxy-L-ornithine + CoA

## Substrate-product pairs
* N5-Hydroxy-L-ornithine / N5-Acetyl-N5-hydroxy-L-ornithine (RC00865)

## Pathways
* Biosynthesis of various siderophores (map00975)
* Metabolic pathways (map01100)
* Biosynthesis of secondary metabolites (map01110)

## Modules
* Ferricrocin biosynthesis, ornithine => ferricrocin (M01070)

## Enzymes
* (EC 2.3.1.-)

## Orthologs
* N5-hydroxyornithine acetyltransferase (SIDL, K22884)

## Comment
* N5-hydroxyornithine acetyltransferase

## References
* Lu Y et al. An insight into the iron acquisition and homeostasis in Aureobasidium melanogenum  HN6.2 strain through genome mining and transcriptome analysis. Funct Integr Genomics 19:137-150 (2019) PMID:30251029
